Dbp (D site albumin promoter binding protein)
Mus musculus, TRRUST v2

Content: regulatory links found by sentence-based text mining and checked by hand

Activated targets (3):
- Arnt (aryl hydrocarbon receptor nuclear translocator): PMID 23567972
- Bik (BCL2-interacting killer): PMID 19219069
- Per1 (period circadian clock 1): PMID 10848603
